Caption: Note: ATP/P2X7R-Pannexin-1 signaling pathway induces the activation of NF-κB, which causes the transcription of NLRP3 mRNA. When NLRP3 is activated, ASC recruits pro-caspase-1 to assemble into a large cytosolic complex via the CARD domain, triggering the activation of caspase-1. Subsequently, active caspase-1 cleaves pro-IL-1β and pro-IL-18 and then releases biologically active mature IL-1β and IL-18, which induce inflammatory and autoimmune conditions including CD.
Paper: Herb-partitioned moxibustion alleviates colonic inflammation in Crohn’s disease rats by inhibiting hyperactivation of the NLRP3 inflammasome via regulation of the P2X7R-Pannexin-1 signaling pathway. Ji Zhang, et al. PLoS One. 2021;16(5):e0252334. PMC8158928, F1
Pathway figure: Schematic diagram illustrating the mechanism underlying the activation of the NLRP3 inflammasome by the ATP/P2X7R-Pannexin-1 signaling pathway in CD
